Organism: Homo sapiens
Source: DisGeNet, disease

Members (9):
CALCA, ESR1, FHL5, HTR2A, LRP1, PRDM16, SUGCT, TGFBR2, TRPM8

Category: Cervical Migraine Syndrome